Pathway figure: Microbial food: microorganisms repurposed for our food
Paper: Microbial food: microorganisms repurposed for our food. Kyeong Rok Choi, et al. Microb Biotechnol. 2022 Jan;15(1):18-25. PMC8719801, F2

Caption: Possible sources of carbon and energy for microbial food production.A. Carbohydrates derived from edible biomass can serve as carbon and energy source of food microbes.B. Non‐edible materials, including lignocellulosic biomass, food waste and plastic, can be consumed by food microorganisms for sustainable production of microbial foods.C. Light energy derived from sunlight or other forms of renewable energy can directly drive fixation of CO2 to biomass through photosynthesis. In addition, renewable energy can be converted to chemical energies (e.g. H2, reduced metal ions, reduced sulfur compounds) and provide reducing power to food microorganisms for CO2 fixation.D. Renewable energy can be used to reduce CO2 into organic compounds, such as methane (CH4), formaldehyde (CH2O), methanol (CH3OH) and formic acid (HCOOH), that are easier to be consumed by microorganisms. The resulting products can serve as both carbon source and reducing power, enabling indirect fixation of CO2 into biomass. rAcetyl‐CoA cycle, reductive acetyl‐CoA cycle; rTCA cycle, reductive TCA cycle; RuMP cycle, ribulose monophosphate cycle; rGlyP, reductive glycine pathway.
